Organism: Oryza sativa subsp. japonica (Rice)

Sub-pathway: L-ornithine and urea from L-arginine
Step 1 of 1: Arginase 1, mitochondrial, gene ARG1 (Os04g0106300), UniProt Q7X7N2, EC 3.5.3.1, 3.5.3.11
  L-arginine + H2O = urea + L-ornithine [RHEA:20569]
  agmatine + H2O = urea + putrescine [RHEA:13929]
  Cofactors: Mn(2+)
  Location: Mitochondrion
  Evidence for the pathway: by similarity

Pathway: urea cycle (nitrogen metabolism) in Oryza sativa subsp. japonica (Rice).
